Caption: Higher levels of PAPP-A in ADPKD leads to increased proteolytic activity towards IGF bound IGFBP-4; which consequently results in the increased bioavailability of IGF. This free IGF leads to interaction with its receptor, IGF1R and cause the activation of downstream signaling. Inhibition of PAPP-A provides the novel therapeutic target in ADPKD. PAPP-A: pregnancy associated plasma protein, cAMP: cyclic AMP, CREB: cAMP response element-binding protein, IGF: Insulin like growth factor, PKA: Protein kinase A.
Paper: Implications of the PAPP-A-IGFBP-IGF-1 pathway in the pathogenesis and treatment of polycystic kidney disease. Sonu Kashyap, et al. Cell Signal. ;73:109698-109698. PMC7387202, F3
Pathway figure: PAPP-A in pathogenesis of ADPKD
